A drug group

Class
  Analgesic
  DG01586  Opioid receptor antagonist

This drug group is Samidorphan.
KEGG drug group DG01538

Members
  D10162  Samidorphan (USAN)
  D10163  Samidorphan l-malate (USAN)
